3-oxo-(6Z,9Z,12Z,15Z)-octadecatetraenoyl-CoA + CoA = (4Z,7Z,10Z,13Z)-hexadecatetraenoyl-CoA + acetyl-CoA
Rhea reaction RHEA:84839

Left side:
- 3-oxo-(6Z,9Z,12Z,15Z)-octadecatetraenoyl-CoA [3-oxo-(6Z,9Z,12Z,15Z)-octadecatetraenoyl-CoA(4−)]: CHEBI:233746; formula C39H56N7O18P3S, charge -4; SMILES CC/C=C\C/C=C\C/C=C\C/C=C\CCC(=O)CC(=O)SCCNC(=O)CCNC(=O)[C@H](O)C(C)(C)COP(=O)([O-])OP(=O)([O-])OC[C@H]1O[C@@H](n2cnc3c(N)ncnc32)[C@H](O)[C@@H]1OP(=O)([O-])[O-]
- CoA [coenzyme A(4−)]: CHEBI:57287; formula C21H32N7O16P3S, charge -4; SMILES CC(C)(COP(=O)([O-])OP(=O)([O-])OC[C@H]1O[C@@H](n2cnc3c(N)ncnc32)[C@H](O)[C@@H]1OP(=O)([O-])[O-])[C@@H](O)C(=O)NCCC(=O)NCCS
Right side:
- (4Z,7Z,10Z,13Z)-hexadecatetraenoyl-CoA [(4Z,7Z,10Z,13Z)-hexadecatetraenoyl-CoA(4−)]: CHEBI:233765; formula C37H54N7O17P3S, charge -4; SMILES CC/C=C\C/C=C\C/C=C\C/C=C\CCC(=O)SCCNC(=O)CCNC(=O)[C@H](O)C(C)(C)COP(=O)([O-])OP(=O)([O-])OC[C@H]1O[C@@H](n2cnc3c(N)ncnc32)[C@H](O)[C@@H]1OP(=O)([O-])[O-]
- acetyl-CoA [acetyl-CoA(4−)]: CHEBI:57288; formula C23H34N7O17P3S, charge -4; SMILES CC(=O)SCCNC(=O)CCNC(=O)[C@H](O)C(C)(C)COP(=O)([O-])OP(=O)([O-])OC[C@H]1O[C@@H](n2cnc3c(N)ncnc32)[C@H](O)[C@@H]1OP(=O)([O-])[O-]
Reaction SMILES (left to right): CC/C=C\C/C=C\C/C=C\C/C=C\CCC(=O)CC(=O)SCCNC(=O)CCNC(=O)[C@H](O)C(C)(C)COP(=O)([O-])OP(=O)([O-])OC[C@H]1O[C@@H](N2C=NC3=C2N=CN=C3N)[C@H](O)[C@@H]1OP(=O)([O-])[O-].CC(C)(COP(=O)([O-])OP(=O)([O-])OC[C@H]1O[C@@H](N2C=NC3=C2N=CN=C3N)[C@H](O)[C@@H]1OP(=O)([O-])[O-])[C@@H](O)C(=O)NCCC(=O)NCCS>>CC/C=C\C/C=C\C/C=C\C/C=C\CCC(=O)SCCNC(=O)CCNC(=O)[C@H](O)C(C)(C)COP(=O)([O-])OP(=O)([O-])OC[C@H]1O[C@@H](N2C=NC3=C2N=CN=C3N)[C@H](O)[C@@H]1OP(=O)([O-])[O-].CC(=O)SCCNC(=O)CCNC(=O)[C@H](O)C(C)(C)COP(=O)([O-])OP(=O)([O-])OC[C@H]1O[C@@H](N2C=NC3=C2N=CN=C3N)[C@H](O)[C@@H]1OP(=O)([O-])[O-]
Status: preliminary, chemically balanced.
Gene Ontology function: GO:0003988 acetyl-CoA C-acyltransferase activity
Comment: Inferred from experimental evidence in parent RHEA:78899.
Specific form of: a long-chain fatty acyl-CoA + acetyl-CoA = a long-chain 3-oxo-fatty acyl-CoA + CoA (RHEA:78899)

Enzymes curated in Swiss-Prot (11 proteins, 6 organisms):
- Bos taurus (Bovine): HADHB, Trifunctional enzyme subunit beta, mitochondrial (O46629; physiological direction left-to-right; by similarity)
- Homo sapiens (Human): ACAA1, 3-ketoacyl-CoA thiolase, peroxisomal (P09110; physiological direction left-to-right; curator inference; PMID:2882519); HADHB, Trifunctional enzyme subunit beta, mitochondrial (P55084; physiological direction left-to-right; curator inference; PMID:1550553, PMID:38372965)
- Macaca fascicularis (Crab-eating macaque) (Cynomolgus monkey): HADHB, Trifunctional enzyme subunit beta, mitochondrial (Q8HXX4; physiological direction left-to-right; by similarity)
- Mus musculus (Mouse): Acaa1b, 3-ketoacyl-CoA thiolase B, peroxisomal (Q8VCH0; physiological direction left-to-right; by similarity); Acaa1a, 3-ketoacyl-CoA thiolase A, peroxisomal (Q921H8; physiological direction left-to-right; by similarity); Hadhb, Trifunctional enzyme subunit beta, mitochondrial (Q99JY0; physiological direction left-to-right; by similarity)
- Pan troglodytes (Chimpanzee): HADHB, Trifunctional enzyme subunit beta, mitochondrial (Q5R1W7; physiological direction left-to-right; by similarity)
- Rattus norvegicus (Rat): Acaa1b, 3-ketoacyl-CoA thiolase B, peroxisomal (P07871; physiological direction left-to-right; by similarity); Acaa1a, 3-ketoacyl-CoA thiolase A, peroxisomal (P21775; physiological direction left-to-right; by similarity); Hadhb, Trifunctional enzyme subunit beta, mitochondrial (Q60587; physiological direction left-to-right; by similarity)

Literature: PMID:26474213, PMID:35951481
